Enzyme: 7-methylxanthine demethylase
EC 1.14.13.128
Class: Oxidoreductases > Acting on paired donors, with incorporation or reduction of molecular oxygen > With NADH or NADPH as one donor, and incorporation of one atom of oxygen into the other donor
Systematic name: 7-methylxanthine:oxygen oxidoreductase (demethylating)
Also called: ndmC (gene name)

Reaction
  7-methylxanthine + O2 + NAD(P)H + H+ = xanthine + NAD(P)+ + H2O + formaldehyde

Reactions in KEGG
  7-Methylxanthine + NADH + H+ + Oxygen <=> Xanthine + NAD+ + Formaldehyde + H2O (R07965)
  7-Methylxanthine + NADPH + H+ + Oxygen <=> Xanthine + NADP+ + Formaldehyde + H2O (R07966)

Substrates
  7-methylxanthine; O2; NADH; NADPH; H+

Products
  xanthine; NAD+; NADP+; H2O; formaldehyde

Pathways
  Caffeine metabolism (map00232)
  Metabolic pathways (map01100)
  Biosynthesis of secondary metabolites (map01110)
  Microbial metabolism in diverse environments (map01120)

Comment
  A non-heme iron oxygenase. The enzyme from the bacterium Pseudomonas putida prefers NADH over NADPH. The enzyme is specific for 7-methylxanthine [2]. Forms part of the caffeine degradation pathway.

Orthologs
  7-methylxanthine demethylase (ndmC, K21724)

History
  EC 1.14.13.128 created 2011

References
  Summers RM et al. Characterization of a broad-specificity non-haem iron N-demethylase from Pseudomonas putida CBB5 capable of utilizing several purine alkaloids as sole carbon and nitrogen source. Microbiology 157:583-92 (2011) PMID:20966097
  Summers RM et al. Novel, highly specific N-demethylases enable bacteria to live on caffeine and related purine alkaloids. J Bacteriol 194:2041-9 (2012) PMID:22328667
